Glycolytic pathway
Can Alternative Metabolic Pathways and Shunts Overcome Salinity Induced Inhibition of Central Carbon Metabolism in Crops?. Ali Bandehagh, et al. Front Plant Sci. 2020;11:1072. PMC7417600, F1

The glycolytic pathway. OPP, Oxidative pentose phosphate pathway; PPi, pyrophosphate, Pi, inorganic phosphate; TPI, triose phosphate isomerase; NAD+, nicotinamide adenine dinucleotide (oxidized); NADH, nicotinamide adenine dinucleotide (reduced); NADP+, nicotinamide adenine dinucleotide phosphate (oxidized); NADPH; nicotinamide adenine dinucleotide phosphate (reduced); ATP, adenosine triphosphate; ADP, adenosine diphosphate; MDH, malate dehydrogenase; PEPC, phosphoenolpyruvate carboxylase; PK, pyruvate kinase. G1-G13 represent each metabolite of glycolysis and the number before the red arrows indicate the number of papers that report an increase in abundance, the number before the green arrows indicates the number of papers that report a decrease in abundance, and the number before the black dashes indicates the number of papers that report no change in abundance.
